A KEGG ortholog group

Functional classification:
  KEGG Orthology (KO) > Brite Hierarchies > Protein families: metabolism > Photosynthesis proteins
  Photosynthesis proteins > Anoxygenic photosystem > Green sulfur bacteria - Photosystem I related [OT] > Chlorosome

This ortholog is chlorosome envelope protein X.
KEGG ortholog K08954
Symbol: csmX
